Geranyldiphosphate biosynthesis

Organism: Oryza sativa
Source: Plant Reactome R-OSA-1119457; GO: geranyl diphosphate biosynthetic process (GO:0033384)

Part of: Cofactor biosyntheses

geranyldiphosphate biosynthesis
Developed by Gramene.org

Steps:

Step 1: dimethylallyltransferase
Dimethylallyl-PP is converted into geranyl-PP by enzymatic activity of dimethylallyltranstransferase.
IPPP + DMAPP -> PPi + GPP
Compartment: plastid stroma
Catalyst: dimethylallyltranstransferase, dimethylallyltranstransferase activity (EC 2.5.1.1)
Where:
  IPPP = isopentenyl diphosphate(3-)
  DMAPP = prenyl diphosphate
  GPP = geranyl diphosphate
  dimethylallyltranstransferase = any of polyprenyl synthetase (LOC_OS06G46450.1) (SPS1), polyprenyl synthetase (LOC_OS01G50760.1) (LOC4324245), polyprenyl synthetase (LOC_OS05G46580.1) (Os05g0543400), polyprenyl synthetase (LOC_OS01G50050.1), polyprenyl synthetase (LOC_OS04G56210.1) (Os04g0657100), polyprenyl synthetase (LOC_OS04G56230.1), dimethylallyltranstransferase (LOC_OS08G09370.1)
Follows, from another pathway: isopentenyl-diphosphate delta-isomerase (in Polyisoprenoid biosynthesis)
Leads on, in another pathway, to: (2E,6E)-farnesyl diphosphate synthase (in Geranylgeranyldiphosphate biosynthesis II (plastidic)); (2E,6E)-farnesyl diphosphate synthase (in Polyisoprenoid biosynthesis)

Participating genes (7): LOC4324245, LOC_OS01G50050.1, LOC_OS08G09370.1, LOC_Os04g56230, Os04g0657100, Os05g0543400, SPS1